# UDP-6-deoxy-4-keto-L-IdoNAc 3-epimerase / UDP-4-keto-L-RhaNAc 4-reductase
KEGG ortholog K24252
Symbol: wbvR, qnlA
EC: 1.1.1.-

Pathways:
* O-Antigen nucleotide sugar biosynthesis (ko00541)
* Metabolic pathways (ko01100)

Functional classification:
* Enzymes > 1. Oxidoreductases > 1.1  Acting on the CH-OH group of donors > 1.1.1  With NAD+ or NADP+ as acceptor > 1.1.1.-

Cross-references:
* RN: R12553 R12604
* COG: COG1091

References:
* Kneidinger B et al. Biosynthesis of 2-acetamido-2,6-dideoxy-L-hexoses in bacteria follows a pattern distinct from those of the pathways of 6-deoxy-L-hexoses. Biochem J 371:989-95 (2003) doi:10.1042/BJ20030099
* Feng L et al. Structural and genetic characterization of the Shigella boydii type 13 O antigen. J Bacteriol 186:383-92 (2004) doi:10.1128/jb.186.2.383-392.2004
